MNXR162953: Hydrolysis of Trans7, 10-Hexadecadienoylcoa to 7Z, 10Z-Hexadecadienoic Acid

Reaction: (7E,10E)-hexadecadienoyl-CoA(4-) (MNXM1372158) + H2O (WATER) = (7Z,10Z)-hexadecadienoic acid (MNXM39223) + CoA (MNXM727276)
Mass and charge balanced.

The same reaction in each source database:
- BiGG THEXDDm (Hydrolysis of Trans7, 10-Hexadecadienoylcoa to 7Z, 10Z-Hexadecadienoic Acid): Coenzyme A + H+ + 7Z,10Z-Hexadecadienoic Acid = H2O H2O + Trans7,10-Hexadecadienoyl Coenzyme A
- VMH THEXDDm: Water + trans7,10-hexadecadienoylcoa => h + Coenzyme A + 7Z,10Z-Hexadecadienoic Acid
